Vitamin B6 Metabolic Process 2 (Mouse)
Organism: Mus musculus
Type: Gene Ontology causal activity model
Gene products: Pdxk, Pnpo

Steps, upstream to downstream:
1. phosphotransferase activity, alcohol group as acceptor, enabled by Pdxk [PMID 238769]
   pyridoxine => pyridoxine 5'-phosphate [PMID 238769]
   occurs in: cytosol [PMID 238769]
   part of: vitamin B6 metabolic process (primary output pyridoxal 5'-phosphate(2-); primary input pyridoxine) [PMID 238769]
   provides input for step 2 (Pnpo pyridoxamine phosphate oxidase activity)

2. pyridoxamine phosphate oxidase activity, enabled by Pnpo [PMID 9601034]
   pyridoxine 5'-phosphate => pyridoxal 5'-phosphate(2-) [PMID 9601034]
   occurs in: cytosol [PMID 9601034]
   part of: vitamin B6 metabolic process (primary output pyridoxal 5'-phosphate(2-); primary input pyridoxine) [PMID 31935373]